Organism: Candida albicans SC5314
Source: YEASTRACT+
Targets: 49 genes: 0 with DNA binding evidence, 49 with expression evidence, 0 with both
Sign: positive means that the factor raises the gene's expression

NanoString wt vs TF mutant (indirect evidence; PMID 25693184). Strain SC5314. Condition: Spider medium. Genes positively regulated (11):
ALS9, ZRT3, C3_01540W_A, CDR2, CSR1, IFD6, PGA25, PRA1, SAP1, ZRT101, ZRT2

NanoString wt vs TF mutant (indirect evidence; PMID 25693184). Strain SC5314. Condition: Spider medium. Genes negatively regulated (38):
ACE2, ALS1, AOX2, ARG81, C4_00680W_A, C5_03510C_A, C6_02480W_A, CAP1, CAT1, CDC10, CHT2, CHT3, CIT1, FAV2, FBP1, GAP2, GCA2, GPD2, HEM1, HTA1, HYR1, RBR1, RBR2, RBT1, RNR22,
RTA3, SAP10, SAP4, SCW11, SCW4, SGA1, SIN3, SIT1, SOD4, TPK1, TTR1, YHB1, YWP1

Regulon: SUT1 regulon
Systematic name: C5_03130W_A
Product: Sut1p
